Pathway figure: Transcriptome Profiling During Muscadine Berry Development Reveals the Dynamic of Polyphenols Metabolism
Paper: Transcriptome Profiling During Muscadine Berry Development Reveals the Dynamic of Polyphenols Metabolism. Ahmed Ismail, et al. Front Plant Sci. 2021;12:818071. PMC8849228, F4

Caption: Shikimic and amino acids pathway. The colored boxes show the accumulation pattern of genes involved in shikimic and amino acids pathway that were assessed by qPCR at different berry developmental stages, including fruit-set (1), prevéraison (2), véraison (3), postvéraison (4), ripe skin/flesh (5), and ripe seeds (6). Red boxes indicate higher levels of expression, and green boxes indicate lower expression levels. The color brightness is directly proportional to the expression ratio, according to the color scale. NIC, nicotinamidase; SDH, shikimate dehydrogenase; SK, shikimate kinase; COS, chorismate synthase; CAS, caffeine synthase; CM, chorismate mutase; TYRAAT, arogenate dehydrogenase; TOGT, tyrosine biosynthetic process; ADT, arogenate dehydratase/prephenate dehydratase; DAAT, D-amino-acid transaminase.
